IL2
Organism: Homo sapiens
Source: CellChatDB complex, pathway

Members (7):
IL15, IL2, IL21, IL4, IL7, IL9, TSLP